MNXR130999: reaction in the MetaNetX namespace

Reaction: Ala-Phe (MNXM1371216) = L-Alanyl-D-phenylalanine (MNXM168078)
Mass and charge balanced.
EC numbers: 5.1.1

The same reaction in each source database:
- SABIO-RK 12007: L-Alanyl-L-phenylalanine = L-Alanyl-D-phenylalanine
